Zur regulon
Pseudomonas stutzeri A1501, RegPrecise 3

Biological process: Zinc homeostasis
Effector: Zinc ion, (Zn2+)
Regulator family: FUR
Regulator locus tag: PST_0043
Regulog: Zur - Pseudomonadaceae
Regulator type: Transcription factor
Regulation mode: repressor
Size: 10 genes in 6 operons
Method: comparative genomics reconstruction; positions are relative to the first gene's start codon

Regulated operons:
- PA4838. Site: CTTTTGTTATAACGTATCGCACC at -113 (score 5.2). Genes: PA4838 (PST_2941): membrane protein-like protein.
- dksA2-yciC-PF08856. Site: TAAACGTTATGTTATAACTAATC at -90 (score 4.7). Genes: dksA2 (PST_3603): C4-type zinc finger protein, DksA/TraR family; yciC (PST_3604): Putative metal chaperone, GTPase of COG0523 family; PF08856 (PST_3605): hypothetical protein.
- zbp. Site: AAGTTGTTATAACGTAACGTACC at -41 (score 6). Genes: zbp (PST_0827): Predicted zinc-binding protein.
- rpmE2. Site: CTATTGTTATGTTATAACATCAT at -51 (score 5.6). Genes: rpmE2 (PST_1798): LSU ribosomal protein L31p.
- zur-znuC-znuB. Site: GAATTGGTACATAATAACGTCTC at -44 (score 4.5). Genes: zur (PST_0043): Zinc uptake regulation protein ZUR; znuC (PST_0042): Zinc ABC transporter, ATP-binding protein ZnuC; znuB (PST_0041): Zinc ABC transporter, inner membrane permease protein ZnuB.
- znuA. Site: GAGACGTTATTATGTACCAATTC at -37 (score 4.8). Genes: znuA (PST_0044): Zinc ABC transporter, periplasmic-binding protein ZnuA.
